Pathway: selenocysteinyl-tRNA(Sec) biosynthesis
Organism: Neomoorella thermoacetica (Clostridium thermoaceticum)

Class: Aminoacyl-tRNA biosynthesis

Sub-pathway: selenocysteinyl-tRNA(Sec) from L-seryl-tRNA(Sec) (bacterial route)
Step 1 of 1: L-seryl-tRNA(Sec) selenium transferase, gene selA, UniProt O33277, EC 2.9.1.1
  L-seryl-tRNA(Sec) + selenophosphate + H(+) = L-selenocysteinyl-tRNA(Sec) + phosphate [RHEA:22728]
  Cofactors: pyridoxal 5'-phosphate
  Location: Cytoplasm
  Evidence for the pathway: by sequence model
